Caption: Gut microbiota produce various metabolites that are involved in the development and progression of cancer. Polyamines play important roles in translation, gene regulation, stress resistance, antitumor immunity suppression, cell proliferation, invasion, and metastasis. Short chain fatty acids (SCFAs) generated by intestinal microbiota, such as butyrate, acetate, and propionate can maintain microbiota homeostasis and the intestinal barrier integrity. Butyrate produced by gut microbiota can suppress inflammation and carcinogenesis by blocking the signaling pathway of NFKB activation. Butyrate can induce the differentiation of regulatory T cells and IL10-producing T cells. Butyrate also acts as a histone deacetylase and leads to the inhibition of cell proliferation, stimulation of apoptosis, and suppression of tumor development
Paper: Interplay and cooperation of Helicobacter pylori and gut microbiota in gastric carcinogenesis. Seyedeh Zahra Bakhti, et al. BMC Microbiol. 2021;21:258. PMC8461988, F3
Pathway figure: Interplay and cooperation of Helicobacter pylori and gut microbiota in gastric carcinogenesis
